Curated chemical-gene interactions, Comparative Toxicogenomics Database
Organism: organism not stated

Interactions in context:
- SLC5A5 protein affects the transport of the compound (PMID 16500013)

Compound: Bromates (MeSH D001959)
